Organism: Blochmanniella floridana

Member: Elongation factor P, gene efp (Bfl072), UniProt Q7VQQ0
  Location: Cytoplasm
  Function: Involved in peptide bond synthesis. Alleviates ribosome stalling that occurs when 3 or more consecutive Pro residues or the sequence PPG is present in a protein, possibly by augmenting the peptidyl transferase activity of the ribosome. Modification of Lys-33 is required for alleviation.
  Evidence for the pathway: by sequence model

Pathway: polypeptide chain elongation (protein biosynthesis) in Blochmanniella floridana.
